Organism: Homo sapiens

Regulation collected from pathway and interaction resources:
1. MAPK6 (Mitogen-activated protein kinase 6) activates [this gene product] [HINT, HPRD, HuRI, IntAct, Lit-BM-17, REACH, SIGNOR, SPIKE, Sparser, iPTMnet; PMID 26972000, 32707033, 33961781, 18720373, 20936779, 21900206, 25416956, 32296183, 23602568, 20734105, 28241849, 31930160]
2. MAPK14 (Mitogen-activated protein kinase 14) activates [this gene product] [ACSN, Cui2007, HPRD, HPRD-phos, InnateDB, KEGG, Kinexus, NCI-PID, PhosphoNetworks, PhosphoPoint, PhosphoSite, SIGNOR, SPIKE, SignaLink3, Wang, iPTMnet, phosphoELM; PMID 11274345, 12738796, 15187187, 18039929, 18669648, 9628874, 11157753, 20936779, 18988627, 23331499]
3. MAPK11 (Mitogen-activated protein kinase 11) activates [this gene product] [ACSN, HPRD, HPRD-phos, InnateDB, NCI-PID, PhosphoNetworks, PhosphoPoint, PhosphoSite, SIGNOR, Wang, dbPTM, iPTMnet, phosphoELM; PMID 11274345, 12738796, 15187187, 18039929, 18669648, 9628874, 23180781, 23331499, 19690332]
4. MAPK4 (Mitogen-activated protein kinase 4) activates [this gene product] [HINT, HPRD, Lit-BM-17, REACH, SIGNOR, iPTMnet; PMID 21675959, 32707033, 33961781, 18720373, 23602568, 20734105]
5. MAPK12 (Mitogen-activated protein kinase 12) activates [this gene product] [ACSN, HPRD, InnateDB, Wang, iPTMnet; PMID 11274345, 12738796, 15187187, 18039929, 9628874]
6. MAPK13 (Mitogen-activated protein kinase 13) activates [this gene product] [ACSN, HPRD, InnateDB, Wang, iPTMnet; PMID 11274345, 12738796, 15187187, 18039929, 9628874]
7. MAPK9 (Mitogen-activated protein kinase 9) acts on [this gene product] [HPRD, PhosphoNetworks, PhosphoPoint, PhosphoSite, iPTMnet, phosphoELM; PMID 9628874, 17254968, 20734105]
8. MAPK1 (Mitogen-activated protein kinase 1) activates [this gene product] [HPRD, Kinexus, PhosphoNetworks, PhosphoPoint, PhosphoSite, SIGNOR, iPTMnet, phosphoELM; PMID 9628874, 21666810]
9. EEF2K (Eukaryotic elongation factor 2 kinase) acts on [this gene product] [HPRD, PhosphoPoint, SIGNOR; PMID 12171600]
10. MAPK8 (Mitogen-activated protein kinase 8) acts on [this gene product] [Kinexus; PMID 9628874]
11. SRC (Proto-oncogene tyrosine-protein kinase Src) activates [this gene product] [REACH, SIGNOR, Sparser; PMID 26042227]
12. TLK1 (Serine/threonine-protein kinase tousled-like 1) activates [this gene product] [REACH, SIGNOR; PMID 35064619]
13. Signalling regulators without a cited paper, each acts on [this gene product]: PRKACA [PhosphoSite, Reactome, iPTMnet]
14. E2F4 (Transcription factor E2F4) regulates transcription of [this gene product] [HTRIdb; PMID 17531812]
15. Phosphorylation at Ser115 by PRKACA [PhosphoSite, Reactome]
16. Phosphorylation at Ser160 by TLK1 [REACH, SIGNOR; PMID 35064619]
17. Phosphorylation at Thr182 by MAPK11 [HPRD, KEA, NCI-PID, PhosphoNetworks, PhosphoSite, SIGNOR, dbPTM, phosphoELM; PMID 18669648, 9628874, 19690332]; MAPK6 [REACH, SIGNOR, Sparser; PMID 20734105, 28241849, 31930160]; MAPK1 [HPRD, KEA, PhosphoNetworks, PhosphoSite, SIGNOR, phosphoELM; PMID 9628874, 21666810]; MAPK14 [HPRD, KEA, NCI-PID, PhosphoNetworks, PhosphoSite, SIGNOR, phosphoELM; PMID 18669648, 9628874]; MAPK9 [HPRD, KEA, PhosphoNetworks, PhosphoSite, phosphoELM; PMID 9628874]; MAPK4 [REACH, SIGNOR; PMID 20734105]; MAPK8 [KEA; PMID 9628874]
18. Phosphorylation at Tyr188 by SRC [REACH, SIGNOR, Sparser; PMID 26042227]
19. Phosphorylation at Tyr216 by SRC [REACH, SIGNOR, Sparser; PMID 26042227]
20. Phosphorylation at Ser354 by TLK1 [SIGNOR; PMID 35064619]
21. Phosphorylation at Ser386 by TLK1 [SIGNOR; PMID 35064619]

Intercellular roles and location: intracellular, receptor, transmembrane, transmembrane predicted
SignaLink pathways: Receptor tyrosine kinase

Target: MAPKAPK5
Identifier: Q8IW41
Protein name: MAP kinase-activated protein kinase 5